MNXR173688: CTP:tRNA cytidylyltransferase

Reaction: CTP (MNXM1103718) + tRNA with a 3' cytidine (MNXM728036) = diphosphate (MNXM11) + tRNA with a 3' CC end (MNXM728028)
Not balanced or not checked.
Compounds:
- CTP (MNXM1103718; chebi:37563), C9H12N3O14P3, charge -4, SMILES NC1=NC(=O)N([C@@H]2O[C@H](COP(=O)([O-])OP(=O)([O-])OP(=O)([O-])[O-])[C@@H](O)[C@H]2O)C=C1
- tRNA with a 3' cytidine (MNXM728036; seedM:cpd20338)
- diphosphate (MNXM11; chebi:33019), HO7P2, charge -3, SMILES [H]OP(=O)([O-])OP(=O)([O-])[O-]
- tRNA with a 3' CC end (MNXM728028; seedM:cpd20340)
EC numbers: 2.7.7.72 (CCA tRNA nucleotidyltransferase)

The same reaction in each source database:
- ModelSEED rxn16221 (CTP:tRNA cytidylyltransferase; R09384): CTP + tRNA with a 3' cytidine = PPi + H+ + tRNA with a 3' CC end
